Carboxin
Homo sapiens, Comparative Toxicogenomics Database, MeSH D002261

Carboxin results in decreased expression of mRNA:
- ANXA2, BBC3 (PMID 33512557)

Effects on cell and tissue processes:
- Carboxin results in decreased cellular respiration, in Neurons, Cell Line, Transformed, Mitochondria (PMID 33512557)
- Carboxin affects regulation of mitochondrial membrane potential, in Neurons, Cell Line, Tumor, Mitochondria (PMID 33512557)
